Organism: Escherichia coli K-12 MG1655
Source: ECMDB

## Proteins
Lipoprotein NlpE (nlpE, b0192, P40710); Multiple antibiotic resistance protein marA (marA, b1531, P0ACH5); N-acetylmuramoyl-L-alanine amidase AmiB (amiB, b4169, P26365); N-acetylmuramoyl-L-alanine amidase AmiC (amiC, b2817, P63883); Peptide transport periplasmic protein SapA (sapA, b1294, Q47622); Peptide transport system ATP-binding protein SapF (sapF, b1290, P0AAH8); Peptide transport system ATP-binding protein sapD (sapD, b1291, P0AAH4); Peptide transport system permease protein sapB (sapB, b1293, P0AGH3); Peptide transport system permease protein sapC (sapC, b1292, P0AGH5); Peptidyl-prolyl cis-trans isomerase A (ppiA, b3363, P0AFL3); Periplasmic serine endoprotease DegP (degP, b0161, P0C0V0); Phosphoethanolamine transferase eptA (eptA, b4114, P30845); Probable 4-amino-4-deoxy-L-arabinose-phosphoundecaprenol flippase subunit ArnE (arnE, b4544, Q47377); Probable 4-amino-4-deoxy-L-arabinose-phosphoundecaprenol flippase subunit ArnF (arnF, b2258, P76474); Probable L,D-transpeptidase YcfS (ycfS, b1113, P75954); Probable N-acetylmuramoyl-L-alanine amidase AmiA (amiA, b2435, P36548); Protein crcA (crcA, b0622, P37001); Sensor protein BasS (basS, b4112, P30844); Sensor protein cpxA (cpxA, b3911, P0AE82); Sensor protein phoQ (phoQ, b1129, P23837); Signal transduction protein PmrD (pmrD, b2259, P37590); Thiol:disulfide interchange protein dsbA (dsbA, b3860, P0AEG4); Transcriptional regulatory protein BasR (basR, b4113, P30843); Transcriptional regulatory protein CpxR (cpxR, b3912, P0AE88); Transcriptional regulatory protein PhoP (phoP, b1130, P23836); Undecaprenyl phosphate-alpha-4-amino-4-deoxy-L-arabinose arabinosyl transferase (arnT, b2257, P76473)

## Metabolites
2,3,2'3'-Tetrakis(beta-hydroxymyristoyl)-D-glucosaminyl-1,6-beta-D-glucosamine 1,4'-bisphosphate; Di-trans,poly-cis-undecaprenyl phosphate; KDO2-Lipid A; Lipid IIA; alpha-Kdo-(2->4)-alpha-Kdo-(2->6)-[4-P-L-Ara4N]-lipid A; undecaprenyl phosphate-4-amino-4-deoxy-L-arabinose

Pathway: Cationic antimicrobial peptide (CAMP) resistance (eco01503)